Pathway: tetrahydrofolate interconversion
Organism: Endomicrobium trichonymphae

Class: One-carbon metabolism

Member: Serine hydroxymethyltransferase, gene glyA (TGRD_669), UniProt B1GYQ9, EC 2.1.2.1
  (6R)-5,10-methylene-5,6,7,8-tetrahydrofolate + glycine + H2O = (6S)-5,6,7,8-tetrahydrofolate + L-serine [RHEA:15481]
  Cofactors: pyridoxal 5'-phosphate
  Location: Cytoplasm
  Evidence for the pathway: by sequence model
